A KEGG ortholog group

Reactions catalysed:
N-Acetylmuramic acid 6-phosphate + H2O <=> N-Acetylmuramate + Orthophosphate (R11785)

Pathways:
Amino sugar and nucleotide sugar metabolism (map00520)
Metabolic pathways (map01100)
Biosynthesis of nucleotide sugars (map01250)

Modules:
UDP-MurNAc biosynthesis, anhMurNAc => UDP-MurNAc (M00996)

Functional classification:
Enzymes > 3. Hydrolases > 3.1  Acting on ester bonds > 3.1.3  Phosphoric-monoester hydrolases > 3.1.3.105  this ortholog

The ortholog described above: N-acetyl-D-muramate 6-phosphate phosphatase
KEGG ortholog K22292
Symbol: mupP
EC: 3.1.3.105

Genes in model organisms:
Pseudomonas aeruginosa PAO1: PA3172

Cross-references:
COG: COG0546

References:
Borisova M et al. The N-Acetylmuramic Acid 6-Phosphate Phosphatase MupP Completes the Pseudomonas Peptidoglycan Recycling Pathway Leading to Intrinsic Fosfomycin Resistance. MBio 8:e00092-17 (2017) doi:10.1128/mBio.00092-17
